MNXR101145: Lysophospholipase L1 (2-acylglycerophosphotidate, n-C16:1) (periplasm)

Reaction: (9Z)-hexadecenoate + sn-glycerol 3-phosphate = 1-hexadec-9-enoyl-sn-glycerol 3-phosphate + H2O
Not balanced or not checked.

The same reaction in each source database:
- BiGG LPLIPAL1A161pp (Lysophospholipase L1 (2-acylglycerophosphotidate, n-C16:1) (periplasm)): Glycerol 3-phosphate + H+ + Hexadecenoate (n-C16:1) = 1-hexadec-9-enoyl-sn-glycerol 3-phosphate + H2O H2O
